polynucleotide 5'-phosphatase
Rhea reaction RHEA:67776

Enzyme classification: EC 3.1.3.33, polynucleotide 5'-phosphatase
Equation: a 5'-end 5'-phospho-2'-deoxyribonucleoside-DNA + H2O = a 5'-end dephospho-2'-deoxyribonucleoside-DNA + phosphate
Left side:
- a 5'-end 5'-phospho-2'-deoxyribonucleoside-DNA: GENERIC:13180; reactive part 5'-phosphate 2'-deoxynucleoside residue (CHEBI:136412)
- H2O [water]: CHEBI:15377; formula H2O, charge 0; SMILES O
Right side:
- a 5'-end dephospho-2'-deoxyribonucleoside-DNA: GENERIC:13184; reactive part 5'-end 2'-deoxyribonucleoside (CHEBI:136416)
- phosphate [hydrogenphosphate]: CHEBI:43474; formula HO4P, charge -2; SMILES O=P([O-])([O-])O
Reaction SMILES (left to right): *O[C@H]1C[C@H](*)O[C@@H]1COP(=O)([O-])[O-].[H]O[H]>>*O[C@H]1C[C@H](*)O[C@@H]1CO.O=P([O-])([O-])O
Status: approved, chemically balanced.
Gene Ontology function: GO:0004651 polynucleotide 5'-phosphatase activity
Cross-references: MetaCyc RXN-21861; KEGG R02249

Literature: PMID:4289819
